MNXR184897: reaction in the MetaNetX namespace

Reaction: hydrogen sulfide (MNXM1366460) + an [L-cysteine desulfurase] (MNXM6308) + Ox-Thioredoxin (MNXM729080) = C15812 (MNXM163766) + Red-Thioredoxin (MNXM741336)
Not balanced or not checked.
Compounds:
- hydrogen sulfide (MNXM1366460; chebi:29919), HS, charge -1, SMILES [H][S-]
- an [L-cysteine desulfurase] (MNXM6308; metacycM:L-Cysteine-Desulfurases), C3H5NOS*2, charge 0, SMILES [*]N[C@@H](CS)C([*])=O
- Ox-Thioredoxin (MNXM729080; seedM:cpd27735), C10H13N4O4S2*4, charge 1, SMILES [*][NH2+]C1CSSCC(C([*])=O)NC(=O)C([*])NC(=O)C([*])NC1=O
- C15812 (MNXM163766; seedM:cpd14548)
- Red-Thioredoxin (MNXM741336; seedM:cpd28060), C10H14N4O4S2*4, charge 0, SMILES [*][NH2+]C(C[S-])C(=O)NC([*])C(=O)NC([*])C(=O)NC(CS)C([*])=O

The same reaction in each source database:
- ModelSEED rxn42982: C15812 + Red-Thioredoxin = H2S + L-Cysteine-Desulfurases + Ox-Thioredoxin
